Reaction: D-Glucosamine + D-Glucosaminide <-> H2O + D-Glucosaminide (SABIO-RK)
Pathways: Amino sugar and nucleotide sugar metabolism; Metabolic pathways
KEGG Reaction: R01966